Reaction: 1,2-Diacyl-sn-glycerol (1,2-di-(11Z)-octadecenoyl, 18:1(11Z)/18:1(11Z)) (MNXM145577) + 1-(11Z)-octadecenoyl,2-(9Z)-octadecenoyl-sn-glycerol 3-phosphate (MNXM145677) = Triacylglycerol (18:1(11Z)/18:1(11Z)/18:1(9Z)) (MNXM728163) + 1-(11E-octadecenoyl)-sn-glycero-3-phosphate (MNXM732145)
Not balanced or not checked.

The same reaction in each source database:
- BiGG: 1-octadec-11-enoyl-sn-glycerol 3-phosphate + Triacylglycerol (18:1(11Z)/18:1(11Z)/18:1(9Z)) = 1,2-Diacyl-sn-glycerol (1,2-di-(11Z)-octadecenoyl, 18:1(11Z)/18:1(11Z)) + 1-(11Z)-octadecenoyl,2-(9Z)-octadecenoyl-sn-glycerol 3-phosphate

Names: Phospholipid: diacylglycerol acyltransferase (18:1(9Z))

Source identifiers: BiGG PLDAGAT18111Z18111Z1819Z3
MetaNetX MNXR102935
